FR 172516
Canis lupus familiaris, Comparative Toxicogenomics Database, MeSH C119282

Effects on cell and tissue processes:
- FR 172516 results in decreased regulation of blood pressure, in Cardiovascular System (PMID 10218729)
